creatine(out) + chloride(out) + 2 Na(+)(out) = creatine(in) + chloride(in) + 2 Na(+)(in)
Rhea reaction RHEA:71831

Participants:
- creatine [creatine zwitterion] (outside): CHEBI:57947; formula C4H9N3O2, charge 0; SMILES CN(CC(=O)[O-])C(N)=[NH2+]
- chloride (outside): CHEBI:17996; formula Cl, charge -1; SMILES [Cl-]
- 2 x Na(+) [sodium(1+)] (outside): CHEBI:29101; formula Na, charge 1; SMILES [Na+]
- creatine [creatine zwitterion] (inside): CHEBI:57947; formula C4H9N3O2, charge 0; SMILES CN(CC(=O)[O-])C(N)=[NH2+]
- chloride (inside): CHEBI:17996; formula Cl, charge -1; SMILES [Cl-]
- 2 x Na(+) [sodium(1+)] (inside): CHEBI:29101; formula Na, charge 1; SMILES [Na+]
Reaction SMILES (left to right): CN(CC(=O)[O-])C(N)=[NH2+].[Cl-].[Na+].[Na+]>>CN(CC(=O)[O-])C(N)=[NH2+].[Cl-].[Na+].[Na+]
Status: approved, transport across a membrane, chemically balanced.

Enzymes curated in Swiss-Prot (5 proteins, 5 organisms):
- Homo sapiens (Human): SLC6A8, Sodium- and chloride-dependent creatine transporter 1 (P48029; experimental; PMID:17465020, PMID:22644605, PMID:25861866, PMID:7945388, PMID:7953292, PMID:9882430)
- Mus musculus (Mouse): Slc6a8, Sodium- and chloride-dependent creatine transporter 1 (Q8VBW1; experimental; PMID:12439290)
- Oryctolagus cuniculus (Rabbit): SLC6A8, Sodium- and chloride-dependent creatine transporter 1 (P31661; experimental; PMID:8473283)
- Rattus norvegicus (Rat): Slc6a8, Sodium- and chloride-dependent creatine transporter 1 (P28570; experimental; PMID:12433955, PMID:15702372, PMID:32115505, PMID:8297374)
- Bos taurus (Bovine): SLC6A8, Sodium- and chloride-dependent creatine transporter 1 (O18875; by similarity)

Literature: PMID:12433955, PMID:35235777, PMID:9882430, PMID:22644605
